DNA replication factor C complex, RAD24 variant
Organism: Saccharomyces cerevisiae S288C
Complex Portal accession: CPX-1807
Also called: Rad17-RFC checkpoint clamp loader complex

DNA-dependent ATPase clamp-loader complex for the Rad17-Mec3-Ddc1 checkpoint clamp complex (CPX-1806). During a clamp loading circle, the RFC:clamp complex binds to DNA and the recognition of the double-stranded/single-stranded junction stimulates ATP hydrolysis by RFC. The complex presumably provides bipartite ATP sites in which one subunit supplies a catalytic site for hydrolysis of ATP bound to the neighbouring subunit.

Properties: RFC consists of five subunits in a spiral arrangement, each subunit being AAA+ family proteins, and the complex contains four ATP sites located at subunit interfaces. A cavity exists in the center of this protein spiral that accommodates double-stranded DNA. Conserved polar and positively charged residues line the cavity and interact with DNA. There is a gap between two subunits, RAD247 and RFC5, which may provide an exit path for single-stranded DNA from the central cavity.

Gene Ontology: double-stranded DNA binding (GO:0003690); Rad17 RFC-like complex (GO:0031389); ATPase activity (GO:0016887); ATP binding (GO:0005524); DNA clamp loader activity (GO:0003689); DNA damage checkpoint (GO:0000077); nucleus (GO:0005634)

Components:
1. RAD24 (Checkpoint protein RAD24, UniProt P32641)
2. RFC5 (Replication factor C subunit 5, UniProt P38251)
3. RFC3 (Replication factor C subunit 3, UniProt P38629)
4. RFC4 (Replication factor C subunit 4, UniProt P40339)
5. RFC2 (Replication factor C subunit 2, UniProt P40348)

Evidence: biological system reconstruction evidence based on inference from background scientific knowledge used in manual assertion (ECO:0005547)